RHEA:20369: betaine aldehyde + O2 + H2O = glycine betaine + H2O2 + H(+)

Left side:
- betaine aldehyde: CHEBI:15710; formula C5H12NO, charge 1; SMILES C[N+](C)(C)CC=O
- O2 [dioxygen]: CHEBI:15379; formula O2, charge 0; SMILES O=O
- H2O [water]: CHEBI:15377; formula H2O, charge 0; SMILES O
Right side:
- glycine betaine: CHEBI:17750; formula C5H11NO2, charge 0; SMILES C[N+](C)(C)CC(=O)[O-]
- H2O2 [hydrogen peroxide]: CHEBI:16240; formula H2O2, charge 0; SMILES OO
- H(+) [hydron]: CHEBI:15378; formula H, charge 1; SMILES [H+]
Reaction SMILES (left to right): [H]C(=O)C[N+](C)(C)C.O=O.[H]O[H]>>C[N+](C)(C)CC(=O)[O-].[H]OO[H].[H+]
Status: approved, chemically balanced.
Cross-references: KEGG R08211
Comment: RHEA:20369 part of RHEA:11536

Literature: PMID:12466265, PMID:12637017, PMID:14678796, PMID:15369826, PMID:599154, PMID:1987142, PMID:15713082, PMID:12795615
